Greb1l (MGI:MGI:3576497)
GO-CAM causal activity model. Organism: Mus musculus.

Annotated activities:
- Greb1l acts causally upstream of or within cardiac ventricle development [mutant phenotype: PMID 29100091]
- Greb1l acts causally upstream of or within branching involved in ureteric bud morphogenesis [mutant phenotype: PMID 29100091]
- Greb1l acts causally upstream of or within paramesonephric duct development [mutant phenotype: PMID 29100091]
- Greb1l has no recorded molecular function [no data found: GO_REF:0000015]
- Greb1l acts causally upstream of or within epithelial tube morphogenesis [mutant phenotype: PMID 29100091]
- Greb1l acts causally upstream of or within male genitalia development [mutant phenotype: PMID 29100091]
- Greb1l acts causally upstream of or within mesonephric duct development [mutant phenotype: PMID 29100091]
- Greb1l acts causally upstream of or within metanephros development [mutant phenotype: PMID 29100091]
- Greb1l acts causally upstream of or within kidney development [sequence orthology: PMID 29100091]
- Greb1l acts causally upstream of or within uterus development [mutant phenotype: PMID 29100091]
Other statements:
- Greb1l has no recorded location [no data found: GO_REF:0000015]